L-phenylalanine degradation in Tetrahymena thermophila

Class: Amino-acid degradation

Sub-pathway: acetoacetate and fumarate from L-phenylalanine
Step 3 of 6: 4-hydroxyphenylpyruvate dioxygenase, gene TFA, UniProt Q27203, EC 1.13.11.27
  3-(4-hydroxyphenyl)pyruvate + O2 = homogentisate + CO2 [RHEA:16189]
  Cofactors: Fe cation
  Function: Key enzyme in the degradation of tyrosine.
